NSE4 (SGD:S000002263)
Organism: Saccharomyces cerevisiae S288C
Type: Gene Ontology causal activity model

Annotated activities:
- NSE4 acts in DNA repair [mutant phenotype: PMID 15752197]
Other statements:
- NSE4 (contributes to SUMO transferase activity (input YKU70; input SMC5)) [direct assay: PMID 15738391]
- NSE4 (located in nucleus) [high throughput direct assay: PMID 14562095]
- NSE4 (part of Smc5-Smc6 complex) [direct assay: PMID 15738391]